# integrin beta 6
KEGG ortholog K06589
Symbol: ITGB6

## Pathways
* PI3K-Akt signaling pathway (map04151)
* Focal adhesion (map04510)
* ECM-receptor interaction (map04512)
* Integrin signaling (map04518)
* Regulation of actin cytoskeleton (map04810)
* Cytoskeleton in muscle cells (map04820)
* Human papillomavirus infection (map05165)
* Hypertrophic cardiomyopathy (map05410)
* Arrhythmogenic right ventricular cardiomyopathy (map05412)
* Dilated cardiomyopathy (map05414)

## Diseases
* Amelogenesis imperfecta (H00615)

## Functional classification
* KEGG Orthology (KO) > Brite Hierarchies > Protein families: signaling and cellular processes > Exosome
* KEGG Orthology (KO) > Brite Hierarchies > Protein families: signaling and cellular processes > Cell adhesion molecules
* Exosome > Exosomal proteins > Exosomal proteins of epithelial cells
* Cell adhesion molecules > Integrins > Integrin beta subunits

## Genes in model organisms
* Homo sapiens (human): ITGB6
* Mus musculus (house mouse): Itgb6
* Rattus norvegicus (rat): Itgb6
* Danio rerio (zebrafish): itgb6

## Cross-references
* TC: 9.B.87.1

## References
* Sheppard D et al. Complete amino acid sequence of a novel integrin beta subunit (beta 6) identified in epithelial cells using the polymerase chain reaction. J Biol Chem 265:11502-7 (1990) PMID:2365683
* Agrez MV et al. Integrin alpha v beta 6 enhances coxsackievirus B1 lytic infection of human colon cancer cells. Virology 239:71-7 (1997) PMID:9426447
